MNXR180879: 13-HPODE dehydratase

Reaction: (13S)-hydroperoxy-(9Z,11E)-octadecadienoate = (13S)-hydroxy-(9Z,11E)-octadecadienoate + H2O
Not balanced or not checked.

The same reaction in each source database:
- ModelSEED rxn35270 (13-HPODE dehydratase; R_13HPODEDH): 2 H+ + 13(S)-HPODE = H2O + 13(S)-HODE
